Reaction: S-adenosyl-L-homocysteine (MNXM1102167) + a 2'-O-methylcytidine1402 in 16S rRNA (MNXM14023) + H(+) (MNXM1) = S-adenosyl-L-methionine (MNXM1363767) + a cytidine1402 in 16S rRNA (MNXM9714)
Mass and charge balanced.

The same reaction in each source database:
- MetaCyc: S-adenosyl-L-methionine + a cytidine1402 in 16S rRNA => S-adenosyl-L-homocysteine + a 2'-O-methylcytidine1402 in 16S rRNA + H+
- ModelSEED: S-Adenosyl-L-methionine + 16S-rRNA-cytidine1402 = S-Adenosyl-homocysteine + H+ + 16S-rRNA-2-O-methylcytidine1402

Names: 16S rRNA (cytidine1402-2'-O)-methyltransferase; RXN-11637.c; RsmI; S-adenosyl-L-methionine:16S rRNA (cytidine1402-2'-O)-methyltransferase; YraL; 16S rRNA (cytidine(1402)-2'-O)-methyltransferase
EC numbers: 2.1.1.198 (16S rRNA (cytidine(1402)-2'-O)-methyltransferase)
Source identifiers: MetaCyc RXN-11637, ModelSEED rxn22009
MetaNetX MNXR117060
